Gla (MGI:MGI:1347344)
Organism: Mus musculus
Type: Gene Ontology causal activity model

Annotated activities:
- Gla has alpha-galactosidase activity [direct assay: PMID 6251472]
- Gla has alpha-galactosidase activity; occurs in liver [direct assay: PMID 205481]
- Gla has hydrolase activity [direct assay: PMID 19710420]
- Gla acts causally upstream of or within not bone mineralization [mutant phenotype: PMID 16697974]
- Gla acts causally upstream of or within glycosylceramide catabolic process [mutant phenotype: PMID 10841515]
Other statements:
- Gla (located in extracellular region) [direct assay: PMID 19710420]
- Gla (located in lysosome) [direct assay: PMID 15629890]